MNXR129401: (S)-malate dehydrogenase (NAD(+), oxaloacetate-forming)

Reaction: (S)-malate + 3-Acetylpyridine-adenine dinucleotide = oxaloacetate + Reduced 3-acetylpyridine-adenine dinucleotide
Not balanced or not checked.
EC numbers: 1.1.1.37 ((S)-malate dehydrogenase (NAD(+), oxaloacetate-forming))

The same reaction in each source database:
- SABIO-RK 10057: L-Malate + 3-Acetylpyridine-adenine dinucleotide = H+ + Oxaloacetate + Reduced 3-acetylpyridine-adenine dinucleotide
